# Interferon-stimulated gene factor 3 transcription complex ISGF3

Organism: Homo sapiens

## Subunits
Interferon regulatory factor 9 (IRF9, UniProt Q00978). Transcription factor that mediates signaling by type I IFNs (IFN-alpha and IFN-beta). Following type I IFN binding to cell surface receptors, Jak kinases (TYK2 and JAK1) are activated, leading to tyrosine phosphorylation of STAT1 and STAT2. IRF9/ISGF3G associates with the phosphorylated STAT1:STAT2 dimer to form a complex termed ISGF3 transcription factor, that enters the nucleus. ISGF3 binds to the IFN stimulated response element (ISRE) to activate the transcription of interferon stimulated genes, which drive the cell in an antiviral state.
Signal transducer and activator of transcription 1-alpha/beta (STAT1, UniProt P42224). Signal transducer and transcription activator that mediates cellular responses to interferons (IFNs), cytokine KITLG/SCF and other cytokines and other growth factors. Following type I IFN (IFN-alpha and IFN-beta) binding to cell surface receptors, signaling via protein kinases leads to activation of Jak kinases (TYK2 and JAK1) and to tyrosine phosphorylation of STAT1 and STAT2. The phosphorylated STATs dimerize and associate with ISGF3G/IRF-9 to form a complex termed ISGF3 transcription factor, that enters the nucleus (PubMed:28753426). ISGF3 binds to the IFN stimulated response element (ISRE) to activate the transcription of IFN-stimulated genes (ISG), which drive the cell in an antiviral state. In response to type II IFN (IFN-gamma), STAT1 is tyrosine- and serine-phosphorylated (PubMed:26479788). It then forms a homodimer termed IFN-gamma-activated factor (GAF), migrates into the nucleus and binds to the IFN gamma activated sequence (GAS) to drive the expression of the target genes, inducing a cellular antiviral state. Becomes activated in response to KITLG/SCF and KIT signaling. May mediate cellular responses to activated FGFR1, FGFR2, FGFR3 and FGFR4.
Signal transducer and activator of transcription 2 (STAT2, UniProt P52630). Signal transducer and activator of transcription that mediates signaling by type I IFNs (IFN-alpha and IFN-beta). Following type I IFN binding to cell surface receptors, Jak kinases (TYK2 and JAK1) are activated, leading to tyrosine phosphorylation of STAT1 and STAT2. The phosphorylated STATs dimerize, associate with IRF9/ISGF3G to form a complex termed ISGF3 transcription factor, that enters the nucleus. ISGF3 binds to the IFN stimulated response element (ISRE) to activate the transcription of interferon stimulated genes, which drive the cell in an antiviral state.